Protein: H3C14 (H3 clustered histone 14)
Species: Homo sapiens
Database: PhosphoSitePlus regulatory sites
Protein type: DNA-binding
UniProt: Q71DI3

Modified sites with a known effect (7):
- K4 dimethylation: ____ARTkQTARKST | domain Histone | process: chromatin organization, altered; transcription, induced | PMID 20075197
- R8 dimethylation: ARTKQTArKSTGGKA | domain Histone | process: chromatin organization, altered; transcription, induced | PMID 20075197
- K9 acetylation: RTKQTARkSTGGKAP | domain Histone | process: chromatin organization, altered; transcription, induced | PMID 20075197
- S10 phosphorylation: TKQTARKsTGGKAPR | domain Histone | process: chromatin organization, altered; transcription, induced | PMID 20075197
- K23 acetylation: PRKQLATkAARKSAP | domain Histone | process: chromatin organization, altered; transcription, induced | PMID 20075197
- K79 dimethylation: REIAQDFkTDLRFQS | domain Histone | function: molecular association, regulation | protein binding: L3MBTL iso4 (induced) | PMID 23583077
- K79 monomethylation: REIAQDFkTDLRFQS | domain Histone | function: molecular association, regulation | protein binding: L3MBTL iso4 (induced) | PMID 23583077
